Heme O biosynthesis in Brucella canis (strain ATCC 23365 / NCTC 10854 / RM-666)

Class: Porphyrin-containing compound metabolism

Sub-pathway: heme O from protoheme
Step 1 of 1: Protoheme IX farnesyltransferase, gene ctaB (BCAN_A0475), UniProt A9M8Z3, EC 2.5.1.141
  heme b + (2E,6E)-farnesyl diphosphate + H2O = Fe(II)-heme o + diphosphate [RHEA:28070]
  Location: Cell inner membrane; Multi-pass membrane protein
  Evidence for the pathway: by sequence model
